# Histidine ammonia-lyase (gene HAL, UniProt P42357, HMDBP00683, locus 12q22-q24.1); also called Histidase

Organism: Homo sapiens
Type: enzyme
EC: 4.3.1.3
General function: Involved in histidine ammonia-lyase activity
Domains: PAL (PF00221)

## Reactions
reaction R01168 (experimental data)

## Pathways
Histidine metabolism (SMP00044); Histidine metabolism (map00340); Histidinemia (SMP00191); L-histidine degradation into L-glutamate; Nitrogen metabolism (map00910)

## Associated metabolites
L-Histidine (PMID 17191848, 17536021, 17185227, 17193285); Urocanic acid; Ammonia

## Gene Ontology
Biological process: biosynthetic process; histidine catabolic process; histidine catabolic process to glutamate and formamide; histidine catabolic process to glutamate and formate
Cellular component: cytosol
Component: cytoplasm; intracellular part; cell part
Function: histidine ammonia-lyase activity; ammonia-lyase activity; carbon-nitrogen lyase activity; catalytic activity; lyase activity
Molecular function: histidine ammonia-lyase activity
Process: metabolic process; histidine family amino acid metabolic process; histidine metabolic process; histidine catabolic process; cellular metabolic process; biosynthetic process; cellular amino acid and derivative metabolic process; cellular amino acid metabolic process

## References
PMID 15489334, PMID 7916645, PMID 8530107, PMID 15806399